Pathway figure: Schematic diagram showing FST modulation of TGFB/Samd 3 signaling pathway during adipose browning
Paper: Novel Roles of Follistatin/Myostatin in Transforming Growth Factor-β Signaling and Adipose Browning: Potential for Therapeutic Intervention in Obesity Related Metabolic Disorders. Shehla Pervin, et al. Front Endocrinol (Lausanne). 2021;12:653179. PMC8062757, F1
Possible Homo sapiens genes, matched automatically to the figure's text: FST, SMAD3, GDF11, MYF5
Possible Mus musculus genes, matched automatically to the figure's text: Fst, Smad3, Gdf11, Myf5, Apk

Caption: Schematic diagram showing FST modulation of TGF-β/Samd 3 signaling pathway during adipose browning. MST, Myostatin; BMPs, Bone morphogenic proteins; GDF11, Growth and differentiation factor 11; TGF-β, Transforming growth factor beta.
